EC 5.4.2.11: phosphoglycerate mutase (2,3-diphosphoglycerate-dependent) (BRENDA) (part 2 of 3)
Reaction: 2-phospho-D-glycerate = 3-phospho-D-glycerate

Muller, P.; Sawaya, M.R.; Pashkov, I.; Chan, S.; Nguyen, C.; Wu, Y.; Perry, L.J.; Eisenberg, D. The 1.70 angstroms X-ray crystal structure of Mycobacterium tuberculosis phosphoglycerate mutase (2005), Acta Crystallogr. Sect. D, 61, 309-315.
Organisms: Mycobacterium tuberculosis
Crystal structure: recombinant protein with His6-tag
Cloning: expression in Escherichia coli with His6-tag
Purification: recombinant protein with His6-tag

Watkins, H.A.; Yu, M.; Baker, E.N. Cloning, expression, purification and preliminary crystallographic data for Rv3214 (EntD), a predicted cofactor-dependent phosphoglycerate mutase from Mycobacterium tuberculosis (2005), Acta Crystallogr. Sect. F, F61, 753-755.
Organisms: Mycobacterium tuberculosis
Subunits: dimer (2 * 21948, calculated)
Molecular weight: 21948 Da (2 * 21948, calculated); 46700 Da (dynamic light scattering)
Crystal structure: both native and selenomethionine-labelled protein
Cloning: expression in Escherichia coli wtih N-terminal His6-tag
Names used: EntD; Rv3214

Wang, Y.; Wei, Z.; Liu, L.; Cheng, Z.; Lin, Y.; Ji, F.; Gong, W. Crystal structure of human B-type phosphoglycerate mutase bound with citrate (2005), Biochem. Biophys. Res. Commun., 331, 1207-1215.
Organisms: Homo sapiens
Protein: B-type phosphoglycerate mutase
Subunits: heterodimer structure of phosphoglycerate mutase/bisphosphoglycerate mutase crystallization data
Crystal structure: in complex with citrate, heterodimer structure of phosphoglycerate mutase/bisphosphoglycerate mutase
Application: medicine (analysis of enzyme mutations found in some patients)

de Atauri, P.; Repiso, A.; Oliva, B.; Vives-Corrons, J.L.; Climent, F.; Carreras, J. Characterization of the first described mutation of human red blood cell phosphoglycerate mutase (2005), Biochim. Biophys. Acta, 1740, 403-410.
Organisms: Homo sapiens
Protein: patient with hereditary sperocytosis and 50% deficiency of enzyme activity in red blood cells
Reaction and mechanism: 2-phospho-D-glycerate = 3-phospho-D-glycerate (ping-pong or phosphoenzyme mechanism)
Substrates and products: 2-phospho-D-glycerate <=> 3-phospho-D-glycerate; 3-phospho-D-glycerate <=> 2-phospho-D-glycerate; enzyme possesses some 2,3-bisphosphoglycerate phosphatase activity
KM: 0.4 mM for 3-phospho-D-glycerate (pH 7.4, 30°C)
Source tissue: erythrocyte (hemoglobin-free hemolysate)
Variants: M230I (mutation identified in a patient with hereditary sperocytosis and 50% deficiency of enzyme activity in red blood cells. Enzyme shows abnormal behaviour on ion-exchange chromatography and is more thermo-labile than wild-type)
Thermal stability: 45 °C (wild-type, 1 h, 10% loss of activity, mutant M230I, 20 min, 50% loss of activity, 1 h, 90% loss of activity. In presence of 2,3-bisphosphoglycerate, both forms remain stable)
Application: medicine (mutation M230I is identified in a patient with hereditary sperocytosis and 50% deficiency of enzyme activity in red blood cells. Enzyme shows abnormal behaviour on ion-exchange chromatography and is more thermo-labile than wild-type)

Repiso, A.; Ramirez Bajo, M.J.; Corrons, J.L.; Carreras, J.; Climent, F. Phosphoglycerate mutase BB isoenzyme deficiency in a patient with non-spherocytic anemia: familial and metabolic studies (2005), Haematologica, 90, 257-259.
Organisms: Homo sapiens
Protein: BB isoenzyme deficiency in a patient with non-spherocytic anemia
Variants: M230I (mutation identified in a patient with non-spherocytic anemia. 50% reduction of enzyme activity, with normal levels of enzyme protein. Mutation results in decrease of glycolytic metabolites, with the exception of hexose phosphates. In contrast, lactate levels are increased)
Application: medicine (mutation M230I identified in a patient with non-spherocytic anemia. Enzyme activity is reduced by 50%, with normal levels of enzyme protein. Mutation results in decrease of glycolytic metabolites, with the exception of hexose phosphates. In contrast, lactate levels are increased)

Gonzalez-Cinca, N.; Perez de la Ossa, P.; Carreras, J.; Climent, F. Effects of thyroid hormone and hypoxia on 2,3-bisphosphoglycerate, bisphosphoglycerate synthase and phosphoglycerate mutase in rabbit erythroblasts and reticulocytes in vivo (2004), Horm. Res., 62, 191-196.
Organisms: Oryctolagus cuniculus
Source tissue: erythroblast (increase in enzyme activity and mRNA level after application of triiodothyronine or induction of hypoxia by 90% nitrogen/10% oxygen. Propylthiouracil produces decrease in enzyme activity); reticulocyte (increase in enzyme activity and mRNA level after application of triiodothyronine or induction of hypoxia by 90% nitrogen/10% oxygen. Propylthiouracil produces decrease in enzyme activity)
Application: medicine (both in erythroblasts and reticulocytes, increase in enzyme activity and mRNA level after application of triiodothyronine or induction of hypoxia by 90% nitrogen/10% oxygen. Propylthiouracil produces a decrease in enzyme activity)

Kleinman, H.; Ford, B.; Keller, J.; Carpino, N.; Nassar, N. Crystallization and initial crystal characterization of the C-terminal phosphoglycerate mutase homology domain of Sts-1 (2006), Acta Crystallogr. Sect. F, F62, 218-220.
Organisms: Mus musculus
Crystal structure: C-terminal phosphoglycerate mutase domain of mouse Sts-1, crystallization in space group C2 with two different crystal forms. Data of native and selenomethionine protein
Cloning: C-terminal phosphoglycerate mutase domain of mouse Sts-1, Sts-1PGM, comprised of residues 369-640 and an N-terminal His-tag
Names used: Sts-1

Hakobyan, D.; Nazaryan, K. Investigation of interaction between enolase and phosphoglycerate mutase using molecular dynamics simulation (2006), J. Biomol. Struct. Dyn., 23, 625-633.
Organisms: Saccharomyces cerevisiae
Subunits: molecular dynamics simulation reveals that the enzyme interacts with its C-terminal domain with enolase, suggesting a direct transfer mechanism of substrate

Evans, M.J.; Morris, G.M.; Wu, J.; Olson, A.J.; Sorensen, E.J.; Cravatt, B.F. Mechanistic and structural requirements for active site labeling of phosphoglycerate mutase by spiroepoxides (2007), Mol. Biosyst., 3, 495-506.
Organisms: Homo sapiens
Protein: PGAM1 (P18669)
Inhibitors (-): 1-benzyl 4-[(3R,4R,6R)-6-[1-(hex-5-ynoyloxy)-1-methylethyl]-1-oxaspiro[2.5]oct-4-yl] (2R)-2-(2,3-dihydro-1H-indol-3-ylmethyl)butanedioate (i.e. MJE3, spiroepoxide with anti-proliferative effects in human breast cancer cells. MJE3 covalently inactiviates enzyme at K100)
Variants: K100A (no covalent modification by inhibitor 1-benzyl 4-[(3R,4R,6R)-6-[1-(hex-5-ynoyloxy)-1-methylethyl]-1-oxaspiro[2.5]oct-4-yl] (2R)-2-(2,3-dihydro-1H-indol-3-ylmethyl)butanedioate)
Crystal structure: modeling study of enzyme in complex with inhibitor 1-benzyl 4-[(3R,4R,6R)-6-[1-(hex-5-ynoyloxy)-1-methylethyl]-1-oxaspiro[2.5]oct-4-yl] (2R)-2-(2,3-dihydro-1H-indol-3-ylmethyl)butanedioate

Kajiwara, K.; Sunaga, K.; Tsuda, T.; Sugaya, A.; Sugaya, E.; Kimura, M. Peony root extract upregulates transthyretin and phosphoglycerate mutase in mouse cobalt focus seizure (2008), Biochem. Biophys. Res. Commun., 371, 375-379.
Organisms: Mus musculus
Protein: Pgam1 (Q9DBJ1)
Substrates and products: 2-phospho-D-glycerate <=> 3-phospho-D-glycerate
Activators (+): Co2+ (phosphoglycerate mutase is upregulated in the cobalt-treated mouse cerebrum); phosphoglycerate mutase activity increases by peony root extract administration
Source tissue: cerebrum
Molecular weight: 28940 Da (deduced from amino acid sequence); 30500 Da (gel filtration)
pI: 6.6 (isoelectric focusing)
Names used: phosphoglycerate mutase 1

Qiu, H.; Zhao, S.; Xu, X.; Yerle, M.; Liu, B. Assignment and expression patterns of porcine muscle-specific isoform of phosphoglycerate mutase gene (2008), J. Genet. Genomics, 35, 257-260.
Organisms: Sus scrofa
Protein: PGAM2 (B5KJG2), PGAM2 (B5KJG3) (PGAM2 (B5KJG2): fragment; PGAM2 (B5KJG3): fragment)
Substrates and products: 2-phospho-D-glycerate <=> 3-phospho-D-glycerate
Localisation: cytoplasm; nucleus
Source tissue: cardiac muscle; kidney (low level of transcripts is detected in kidney); skeletal muscle (Pgam2 is expressed at a high level in skeletal muscle during all the development stages)
Molecular weight: 28680 Da (calculated from amino acid sequence)
Cloning: expressed in PK-15 cells
Names used: PGAM2 (muscle-specific isoform)

Jacobowitz, D.M.; Jozwik, C.; Fukuda, T.; Pollard, H.B. Immunohistochemical localization of phosphoglycerate mutase in capillary endothelium of the brain and periphery (2008), Microvasc. Res., 76, 89-93.
Organisms: Rattus norvegicus
Substrates and products: 2-phospho-D-glycerate <=> 3-phospho-D-glycerate
Source tissue: endothelium (capillary and artery endothelia of the brain, liver and kidney)
Molecular weight: 29000 Da (SDS-PAGE)
pI: 6.5 (isoelectric focusing)
Application: medicine (PGAM1 may have a pathological role of vascular invasion into cancerous tissue)
Names used: PGAM1; phosphoglycerate mutase type B

Kowalski, W.; Gizak, A.; Rakus, D. Phosphoglycerate mutase in mammalian striated muscles: subcellular localization and binding partners (2009), FEBS Lett., 583, 1841-1845.
Organisms: Oryctolagus cuniculus, Rattus norvegicus
Substrates and products: 2-phospho-D-glycerate <=> 3-phospho-D-glycerate [Rattus norvegicus, Oryctolagus cuniculus]
Source tissue: skeletal muscle (in mammalian skeletal muscles, PGM is organized in a regular, striated fashion within the sarcomere. In the absence of the enzyme effectors, PGM localizes mainly at the M-line, but under conditions typical for contracting muscle, the enzyme accumulates within the I-band of the sarcomere) [Rattus norvegicus, Oryctolagus cuniculus]
Names used: PGM [Rattus norvegicus, Oryctolagus cuniculus]; phosphoglycerate mutase [Rattus norvegicus, Oryctolagus cuniculus]

iao, Y.; Jin, X.; Yan, J.; Jiao, F.; Li, X.; Roe, B.A.; Jarrett, H.W.; Gu, W. An insertion of intracisternal A-particle retrotransposon in a novel member of the phosphoglycerate mutase family in the lew allele of mutant mice (2009), Genes Genet. Syst., 84, 327-334.
Organisms: Mus musculus
Natural substrates and products: 2-phospho-D-glycerate -> 3-phospho-D-glycerate
Source tissue: heart; skeletal muscle
Names used: PGAM1; phosphoglycerate mutase 1

Kimura, A.; Sakurai, T.; Koumura, A.; Yamada, M.; Hayashi, Y.; Tanaka, Y.; Hozumi, I.; Tanaka, R.; Takemura, M.; Seishima, M.; Inuzuka, T. High prevalence of autoantibodies against phosphoglycerate mutase 1 in patients with autoimmune central nervous system diseases (2010), J. Neuroimmunol., 219, 105-108.
Organisms: Rattus norvegicus
Natural substrates and products: 2-phospho-D-glycerate -> 3-phospho-D-glycerate
Source tissue: brain
Application: medicine (the anti-PGAM1 antibody is a marker of autoimmune hepatitis and a nonspecific marker of central nervous system autoimmune diseases)
Names used: PGAM1; phosphoglycerate mutase 1

Ren, F.; Wu, H.; Lei, Y.; Zhang, H.; Liu, R.; Zhao, Y.; Chen, X.; Zeng, D.; Tong, A.; Chen, L.; Wei, Y.; Huang, C. Quantitative proteomics identification of phosphoglycerate mutase 1 as a novel therapeutic target in hepatocellular carcinoma (2010), Mol. Cancer, 9, 81.
Organisms: Homo sapiens
Protein: PGAM1 (P18669)
Natural substrates and products: 2-phospho-D-glycerate -> 3-phospho-D-glycerate
Source tissue: Hep-G2 cell; hepatocellular carcinoma cell; liver
Molecular weight: 28900 Da (calculated from amino acid sequence)
pI: 6.7 (calculated from amino acid sequence)
Application: medicine (PGAM1 plays an important role in hepatocarcinogenesis, is a potential diagnostic biomarker as well as an attractive therapeutic target for hepatocellular carcinoma)
Names used: PGAM1; phosphoglycerate mutase 1

Hakobyan, D.; Nazaryan, K. Molecular dynamics study of interaction and substrate channeling between neuron-specific enolase and B-type phosphoglycerate mutase (2010), Proteins, 78, 1691-1704.
Organisms: Homo sapiens
Substrates and products: 2-phospho-D-glycerate <=> 3-phospho-D-glycerate
Names used: B-type PGM; dPGM-B; PGM; phosphoglycerate mutase

Solem, C.; Petranovic, D.; Koebmann, B.; Mijakovic, I.; Jensen, P.R. Phosphoglycerate mutase is a highly efficient enzyme without flux control in Lactococcus lactis (2010), J. Mol. Microbiol. Biotechnol., 18, 174-180.
Organisms: Lactococcus lactis subsp. lactis, Lactococcus lactis subsp. lactis IL1403
Substrates and products: 3-phospho-D-glycerate -> 2-phospho-D-glycerate [Lactococcus lactis subsp. lactis, Lactococcus lactis subsp. lactis IL1403]
Cofactors: 2,3-bisphosphoglyceric acid (dependent on 2,3-bisphosphoglyceric acid for activity) [Lactococcus lactis subsp. lactis]
Inhibitors (-): metavanadate (less than 5% residual activity at 10 mM after 10 min incubation) [Lactococcus lactis subsp. lactis]
KM: 1.03 mM for 3-phospho-D-glycerate (in triethanol-HCl buffer (125 mM, pH 7.2, 5 mM MgCl2, 10 mM KCl), 0.1 mM 2,3-bisphosphoglyceric acid, temperature not specified in the publication) [Lactococcus lactis subsp. lactis]
kcat: 3200 s-1 for 3-phospho-D-glycerate (in triethanol-HCl buffer (125 mM, pH 7.2, 5 mM MgCl2, 10 mM KCl), 0.1 mM 2,3-bisphosphoglyceric acid, temperature not specified in the publication) [Lactococcus lactis subsp. lactis]
Subunits: homotetramer (2 * 26000, calculated from amino acid sequence) [Lactococcus lactis subsp. lactis]
Molecular weight: 26000 Da (2 * 26000, calculated from amino acid sequence) [Lactococcus lactis subsp. lactis]; 102000 Da (gel filtration) [Lactococcus lactis subsp. lactis]
Names used: DPGM [Lactococcus lactis subsp. lactis]; PGM [Lactococcus lactis subsp. lactis]

Davies, D.R.; Staker, B.L.; Abendroth, J.A.; Edwards, T.E.; Hartley, R.; Leonard, J.; Kim, H.; Rychel, A.L.; Hewitt, S.N.; Myler, P.J.; Stewart, L.J. An ensemble of structures of Burkholderia pseudomallei 2,3-bisphosphoglycerate-dependent phosphoglycerate mutase (2011), Acta Crystallogr. Sect. F, 67, 1044-1050.
Organisms: Burkholderia pseudomallei, Burkholderia pseudomallei 1710b
Protein: gpmA (Q3JWH7) [Burkholderia pseudomallei, Burkholderia pseudomallei 1710b]
Reaction and mechanism: 2-phospho-D-glycerate = 3-phospho-D-glycerate (mechanism of BPGM begins with an unphosphorylated enzyme, the active site histidine of which performs a nucleophilic SN2 attack on the 1,3-bisphosphoglycerate substrate to produce phosphohistidine and 3-phosphoglycerate. The 2'-hydroxyl group then performs a second nucleophilic attack that transfers the phosphate from the active site histidine to the substrate, forming 2,3-bisphosphoglycerate) [Burkholderia pseudomallei]
Natural substrates and products: 2-phospho-D-glycerate <=> 3-phospho-D-glycerate [Burkholderia pseudomallei, Burkholderia pseudomallei 1710b]
Activators (+): 2,3-bisphosphoglycerate (dependent on) [Burkholderia pseudomallei]
Inhibitors (-): vanadate (acting as a substrate mimic, enzyme binding structure, overview) [Burkholderia pseudomallei]
Function: metabolism (the enzyme catalyzes the interconversion of 3-phosphoglycerate and 2-phosphoglycerate as a key step in the glycolytic pathway) [Burkholderia pseudomallei]; active site residues are Thr21, Gly22, Tyr90, Lys98, Arg114 and Arg115 [Burkholderia pseudomallei]
Crystal structure: purified recombinant His-tagged enzyme, in apoform or complexed with 2-phosphoserine, with vanadate + 3-phosphoglycerate, with vanadate + glycerol, with 2,3-bisphosphoglycerate + 3-phosphoglycerate, or with malonate, sitting-drop vapour diffusion by mixing 0.0004 ml reservoir solution with 0.0004 ml protein solution, containing 25 mM HEPES, pH 7.0, 500 mM NaCl, 5% v/v glycerol, 0.025% w/v sodium azide and 2 mM DTT, over a reservoir volume of 0.08 ml, the reservoir solution, containing 5% PEG 1000, 10% glycerol, 30% PEG 600, and 100 mM MES pH 7.5, is supplemented with the ligands at different concentrations, X-ray diffraction structure determination and analysis at 1.5-2.25 A resolution, molecular replacement and modeling [Burkholderia pseudomallei]
Cloning: recombinant expression of His-tagged enzyme in Escherichia coli strain BL21(DE3)-R3-pRARE2 cells [Burkholderia pseudomallei]
Purification: recombinant His-tagged enzyme from Escherichia coli strain BL21(DE3)-R3-pRARE2 cells by nickel affinity chromatography and gel filtration [Burkholderia pseudomallei]
Application: drug development (as a key enzyme in glycolysis and energy metabolism, PGAM is a potential target for novel antibiotics) [Burkholderia pseudomallei]
Names used: 2,3-bisphosphoglycerate-dependent PGAM [Burkholderia pseudomallei]; 2,3-bisphosphoglycerate-dependent phosphoglycerate mutase [Burkholderia pseudomallei]

Haferkamp, P. Biochemical studies of enzymes involved in glycolysis of the thermoacidophilic crenarchaeon Sulfolobus solfataricus (2011), PH. D. Thesis Universität Duisburg-Essen, 2011, 0000.
Organisms: Saccharolobus solfataricus, Saccharolobus solfataricus DSM 1617
Protein: SSO2236 (Q97WI1) [Saccharolobus solfataricus, Saccharolobus solfataricus DSM 1617]
Cloning: expression in Escherichia coli [Saccharolobus solfataricus]
Names used: dPGAM [Saccharolobus solfataricus]; SSO2236 [Saccharolobus solfataricus]

Li, Z.; Zhang, H.; Zhang, J.; Xi, L.; Yang, G.; Wang, S.; Zhou, Q.; Zhang, X.; Zhang, J. Brucella abortus phosphoglyceromutase and dihydrodipicolinate reductase induce Th1 and Th2-related immune responses (2018), World J. Microbiol. Biotechnol., 34, 22 .
Organisms: Brucella abortus, Brucella abortus S2308
Protein: gpmA (Q2YJN6) [Brucella abortus, Brucella abortus S2308]
Function: physiological function (Brucellae are intracellular bacterial pathogens that cause Brucellosis. Earlier immune response plays an important role in the Brucella infection. The phosphoglyceromutase protein could induce Th1 and Th2-type immune responses in vivo and in vitro) [Brucella abortus]
Molecular weight: 52540 Da (SDS-PAGE) [Brucella abortus]
Cloning: expressed in Escherichisa coli BL21 (DE3) [Brucella abortus]
Names used: Phosphoglyceromutase [Brucella abortus]

Wang, P.; Jiang, L.; Cao, Y.; Zhang, X.; Chen, B.; Zhang, S.; Huang, K.; Ye, D.; Zhou, L. Xanthone derivatives as phosphoglycerate mutase 1 inhibitors Design, synthesis, and biological evaluation (2018), Bioorg. Med. Chem., 26, 1961-1970 .
Organisms: Homo sapiens
Protein: PGAM1 (P18669)
Natural substrates and products: 2-phospho-D-glycerate -> 3-phospho-D-glycerate
Inhibitors (-): 1-phenyl-N-(1,2,8-trihydroxy-9-oxo-9H-xanthen-3-yl)methanesulfonamide; 2,5-bis(trifluoromethyl)-N-(1,2,8-trihydroxy-9-oxo-9Hxanthen-3-yl)benzenesulfonamide; 3-(trifluoromethoxy)-N-(1,2,8-trihydroxy-9-oxo-9H-xanthen-3-yl)benzenesulfonamide; 3-cyano-N-(1,2,8-trihydroxy-9-oxo-9H-xanthen-3-yl)benzenesulfonamide; 3-cyano-N-(1-hydroxy-2,8-dimethoxy-9-oxo-9H-xanthen-3-yl)benzene-1-sulfonamide (less than 10% inhibition at 0.02 mM); 4-(piperidin-1-yl)-N-(1,2,8-trihydroxy-9-oxo-9H-xanthen-3-yl)benzenesulfonamide; 4-(pyrrolidin-1-yl)-N-(1,2,8-trihydroxy-9-oxo-9H-xanthen-3-yl)benzenesulfonamide; 4-(tert-butyl)-N-(1,2,8-trihydroxy-9-oxo-9H-xanthen-3-yl)benzenesulfonamide; 4-(tert-butyl)-N-(1-hydroxy-2,8-dimethoxy-9-oxo-9H-xanthen-3-yl)benzenesulfonamide (less than 10% inhibition at 0.02 mM); 4-(trifluoromethyl)-N-(1,2,8-trihydroxy-9-oxo-9H-xanthen-3-yl)benzenesulfonamide; 4-bromo-N-(1,2,8-trihydroxy-9-oxo-9H-xanthen-3-yl)benzenesulfonamide; 4-bromo-N-(1-hydroxy-2,8-dimethoxy-9-oxo-9H-xanthen-3-yl)benzenesulfonamide (less than 10% inhibition at 0.02 mM); 4-chloro-N-(1,2,8-trihydroxy-9-oxo-9H-xanthen-3-yl)benzenesulfonamide; 4-chloro-N-(1-hydroxy-2,8-dimethoxy-9-oxo-9H-xanthen-3-yl)benzenesulfonamide (less than 10% inhibition at 0.02 mM); 4-cyano-N-(1,2,8-trihydroxy-9-oxo-9H-xanthen-3-yl)benzenesulfonamide; 4-cyano-N-(1-hydroxy-2,8-dimethoxy-9-oxo-9H-xanthen-3-yl)benzene-1-sulfonamide (less than 10% inhibition at 0.02 mM); 4-cyclohexyl-N-(1,2,8-trihydroxy-9-oxo-9H-xanthen-3-yl)benzenesulfonamide; 4-cyclohexyl-N-(1-hydroxy-2,8-dimethoxy-9-oxo-9H-xanthen-3-yl)benzenesulfonamide (less than 10% inhibition at 0.02 mM); 4-fluoro-N-(1,2,8-trihydroxy-9-oxo-9H-xanthen-3-yl)benzenesulfonamide; 4-fluoro-N-(1-hydroxy-2,8-dimethoxy-9-oxo-9H-xanthen-3-yl)benzenesulfonamide (less than 10% inhibition at 0.02 mM); 4-iodo-N-(1,2,8-trihydroxy-9-oxo-9H-xanthen-3-yl)benzenesulfonamide; 4-methyl-N-(1,2,8-trihydroxy-9-oxo-9H-xanthen-3-yl)benzenesulfonamide; Alizarin Red S; epigallocatechin gallate; MJE3; N-(1,2,8-trihydroxy-9-oxo-9H-xanthen-3-yl)-[1,10-biphenyl]-4-sulfonamide; N-(1,2,8-trihydroxy-9-oxo-9H-xanthen-3-yl)benzenesulfonamide; N-(1,2,8-trihydroxy-9-oxo-9H-xanthen-3-yl)naphthalene-1-sulfonamide; N-(1,2,8-trihydroxy-9-oxo-9H-xanthen-3-yl)naphthalene-2-sulfonamide; N-(1-hydroxy-2,8-dimethoxy-9-oxo-9H-xanthen-3-yl)-1-phenylmethanesulfonamide (less than 10% inhibition at 0.02 mM); N-(1-hydroxy-2,8-dimethoxy-9-oxo-9H-xanthen-3-yl)-2,5-bis(trifluoromethyl)benzenesulfonamide (less than 10% inhibition at 0.02 mM); N-(1-hydroxy-2,8-dimethoxy-9-oxo-9H-xanthen-3-yl)-3-(trifluoromethoxy)benzenesulfonamide (less than 10% inhibition at 0.02 mM); N-(1-hydroxy-2,8-dimethoxy-9-oxo-9H-xanthen-3-yl)-4-(piperidin-1-yl)benzenesulfonamide (less than 10% inhibition at 0.02 mM); N-(1-hydroxy-2,8-dimethoxy-9-oxo-9H-xanthen-3-yl)-4-(pyrrolidin-1-yl)benzenesulfonamide (less than 10% inhibition at 0.02 mM); N-(1-hydroxy-2,8-dimethoxy-9-oxo-9H-xanthen-3-yl)-4-(trifluoromethyl)benzenesulfonamide (less than 10% inhibition at 0.02 mM); N-(1-hydroxy-2,8-dimethoxy-9-oxo-9H-xanthen-3-yl)-4-iodobenzenesulfonamide (less than 10% inhibition at 0.02 mM); N-(1-hydroxy-2,8-dimethoxy-9-oxo-9H-xanthen-3-yl)-4-methylbenzenesulfonamide (less than 10% inhibition at 0.02 mM); N-(1-hydroxy-2,8-dimethoxy-9-oxo-9H-xanthen-3-yl)-[1,10-biphenyl]-4-sulfonamide (less than 10% inhibition at 0.02 mM); N-(1-hydroxy-2,8-dimethoxy-9-oxo-9H-xanthen-3-yl)benzenesulfonamide (less than 10% inhibition at 0.02 mM); N-(1-hydroxy-2,8-dimethoxy-9-oxo-9H-xanthen-3-yl)naphthalene-1-sulfonamide (less than 10% inhibition at 0.02 mM); N-(1-hydroxy-2,8-dimethoxy-9-oxo-9H-xanthen-3-yl)naphthalene-2-sulfonamide (less than 10% inhibition at 0.02 mM); PGMI-004A
IC50: 0.00049 mM for epigallocatechin gallate (at pH 8.0 and 25°C); 0.0005 mM for 4-cyclohexyl-N-(1,2,8-trihydroxy-9-oxo-9H-xanthen-3-yl)benzenesulfonamide (at pH 8.0 and 25°C); 0.001 mM for 4-(piperidin-1-yl)-N-(1,2,8-trihydroxy-9-oxo-9H-xanthen-3-yl)benzenesulfonamide (at pH 8.0 and 25°C); 0.0012 mM for N-(1,2,8-trihydroxy-9-oxo-9H-xanthen-3-yl)-[1,10-biphenyl]-4-sulfonamide (at pH 8.0 and 25°C); 0.0016 mM for N-(1,2,8-trihydroxy-9-oxo-9H-xanthen-3-yl)naphthalene-2-sulfonamide (at pH 8.0 and 25°C); 0.0017 mM for N-(1,2,8-trihydroxy-9-oxo-9H-xanthen-3-yl)naphthalene-1-sulfonamide (at pH 8.0 and 25°C); 0.0019 mM for 1-phenyl-N-(1,2,8-trihydroxy-9-oxo-9H-xanthen-3-yl)methanesulfonamide (at pH 8.0 and 25°C); 0.0019 mM for 4-iodo-N-(1,2,8-trihydroxy-9-oxo-9H-xanthen-3-yl)benzenesulfonamide (at pH 8.0 and 25°C); 0.0021 mM for 3-cyano-N-(1,2,8-trihydroxy-9-oxo-9H-xanthen-3-yl)benzenesulfonamide (at pH 8.0 and 25°C); 0.0026 mM for 4-(tert-butyl)-N-(1,2,8-trihydroxy-9-oxo-9H-xanthen-3-yl)benzenesulfonamide (at pH 8.0 and 25°C); 0.0027 mM for 4-(pyrrolidin-1-yl)-N-(1,2,8-trihydroxy-9-oxo-9H-xanthen-3-yl)benzenesulfonamide (at pH 8.0 and 25°C); 0.0028 mM for N-(1,2,8-trihydroxy-9-oxo-9H-xanthen-3-yl)benzenesulfonamide (at pH 8.0 and 25°C); 0.0029 mM for 4-bromo-N-(1,2,8-trihydroxy-9-oxo-9H-xanthen-3-yl)benzenesulfonamide (at pH 8.0 and 25°C); 0.0035 mM for 4-(trifluoromethyl)-N-(1,2,8-trihydroxy-9-oxo-9H-xanthen-3-yl)benzenesulfonamide (at pH 8.0 and 25°C); 0.0036 mM for 4-chloro-N-(1,2,8-trihydroxy-9-oxo-9H-xanthen-3-yl)benzenesulfonamide (at pH 8.0 and 25°C); 0.0042 mM for 4-cyano-N-(1,2,8-trihydroxy-9-oxo-9H-xanthen-3-yl)benzenesulfonamide (at pH 8.0 and 25°C); 0.0055 mM for 4-fluoro-N-(1,2,8-trihydroxy-9-oxo-9H-xanthen-3-yl)benzenesulfonamide (at pH 8.0 and 25°C); 0.0058 mM for 3-(trifluoromethoxy)-N-(1,2,8-trihydroxy-9-oxo-9H-xanthen-3-yl)benzenesulfonamide (at pH 8.0 and 25°C); 0.0063 mM for 2,5-bis(trifluoromethyl)-N-(1,2,8-trihydroxy-9-oxo-9Hxanthen-3-yl)benzenesulfonamide (at pH 8.0 and 25°C); 0.0072 mM for 4-methyl-N-(1,2,8-trihydroxy-9-oxo-9H-xanthen-3-yl)benzenesulfonamide (at pH 8.0 and 25°C); 0.013 mM for PGMI-004A (at pH 8.0 and 25°C); 0.02 mM for 3-cyano-N-(1-hydroxy-2,8-dimethoxy-9-oxo-9H-xanthen-3-yl)benzene-1-sulfonamide (IC50 value far above 0.02 mM, at pH 8.0 and 25°C); 0.02 mM for 4-(tert-butyl)-N-(1-hydroxy-2,8-dimethoxy-9-oxo-9H-xanthen-3-yl)benzenesulfonamide (IC50 value far above 0.02 mM, at pH 8.0 and 25°C); 0.02 mM for 4-bromo-N-(1-hydroxy-2,8-dimethoxy-9-oxo-9H-xanthen-3-yl)benzenesulfonamide (IC50 value far above 0.02 mM, at pH 8.0 and 25°C); 0.02 mM for 4-chloro-N-(1-hydroxy-2,8-dimethoxy-9-oxo-9H-xanthen-3-yl)benzenesulfonamide (IC50 value far above 0.02 mM, at pH 8.0 and 25°C); 0.02 mM for 4-cyano-N-(1-hydroxy-2,8-dimethoxy-9-oxo-9H-xanthen-3-yl)benzene-1-sulfonamide (IC50 value far above 0.02 mM, at pH 8.0 and 25°C); 0.02 mM for 4-fluoro-N-(1-hydroxy-2,8-dimethoxy-9-oxo-9H-xanthen-3-yl)benzenesulfonamide (IC50 value far above 0.02 mM, at pH 8.0 and 25°C); 0.02 mM for N-(1-hydroxy-2,8-dimethoxy-9-oxo-9H-xanthen-3-yl)-1-phenylmethanesulfonamide (IC50 value far above 0.02 mM, at pH 8.0 and 25°C); 0.02 mM for N-(1-hydroxy-2,8-dimethoxy-9-oxo-9H-xanthen-3-yl)-2,5-bis(trifluoromethyl)benzenesulfonamide (IC50 value far above 0.02 mM, at pH 8.0 and 25°C); 0.02 mM for N-(1-hydroxy-2,8-dimethoxy-9-oxo-9H-xanthen-3-yl)-3-(trifluoromethoxy)benzenesulfonamide (IC50 value far above 0.02 mM, at pH 8.0 and 25°C); 0.02 mM for N-(1-hydroxy-2,8-dimethoxy-9-oxo-9H-xanthen-3-yl)-4-(piperidin-1-yl)benzenesulfonamide (IC50 value far above 0.02 mM, at pH 8.0 and 25°C); 0.02 mM for N-(1-hydroxy-2,8-dimethoxy-9-oxo-9H-xanthen-3-yl)-4-(pyrrolidin-1-yl)benzenesulfonamide (IC50 value far above 0.02 mM, at pH 8.0 and 25°C); 0.02 mM for N-(1-hydroxy-2,8-dimethoxy-9-oxo-9H-xanthen-3-yl)-4-(trifluoromethyl)benzenesulfonamide (IC50 value far above 0.02 mM, at pH 8.0 and 25°C); 0.02 mM for N-(1-hydroxy-2,8-dimethoxy-9-oxo-9H-xanthen-3-yl)-4-iodobenzenesulfonamide (IC50 value far above 0.02 mM, at pH 8.0 and 25°C)
IC50: 0.02 mM for N-(1-hydroxy-2,8-dimethoxy-9-oxo-9H-xanthen-3-yl)-4-methylbenzenesulfonamide (IC50 value far above 0.02 mM, at pH 8.0 and 25°C); 0.02 mM for N-(1-hydroxy-2,8-dimethoxy-9-oxo-9H-xanthen-3-yl)-[1,10-biphenyl]-4-sulfonamide (IC50 value far above 0.02 mM, at pH 8.0 and 25°C); 0.02 mM for N-(1-hydroxy-2,8-dimethoxy-9-oxo-9H-xanthen-3-yl)benzenesulfonamide (IC50 value far above 0.02 mM, at pH 8.0 and 25°C); 0.02 mM for N-(1-hydroxy-2,8-dimethoxy-9-oxo-9H-xanthen-3-yl)naphthalene-1-sulfonamide (IC50 value far above 0.02 mM, at pH 8.0 and 25°C); 0.02 mM for N-(1-hydroxy-2,8-dimethoxy-9-oxo-9H-xanthen-3-yl)naphthalene-2-sulfonamide (IC50 value far above 0.02 mM, at pH 8.0 and 25°C); 0.02 mM for 4-cyclohexyl-N-(1-hydroxy-2,8-dimethoxy-9-oxo-9H-xanthen-3-yl)benzenesulfonamide (IC50 value far above 0.02 mM, at pH 8.0 and 25°C)
Source tissue: H-1299 cell; MCF-7 cell; PANC-1 cell
Names used: PGAM1; phosphoglycerate mutase 1

Mikawa, T.; Maruyama, T.; Okamoto, K.; Nakagama, H.; Lleonart, M.E.; Tsusaka, T.; Hori, K.; Murakami, I.; Izumi, T.; Takaori-Kondo, A.; Yokode, M.; Peters, G.; Beach, D.; Kondoh, H. Senescence-inducing stress promotes proteolysis of phosphoglycerate mutase via ubiquitin ligase Mdm2 (2014), J. Cell Biol., 204, 729-745 .
Organisms: Homo sapiens, Mus musculus
Protein: PGAM2 (P15259) [Homo sapiens]; Pgam2 (O70250) [Mus musculus]
Natural substrates and products: 2-phospho-D-glycerate -> 3-phospho-D-glycerate [Homo sapiens, Mus musculus]
Substrates and products: Mdm2 is a direct binding partner and ubiquitin ligase for the enzyme in cultured cells and in vitro [Homo sapiens, Mus musculus]
Expression: down-regulated (stress-induced down-regulation of the enzyme protein is observed in human primary fibroblasts but not in cancer cell lines) [Homo sapiens]
Source tissue: HCT-116 cell [Homo sapiens]; HEK-293T cell [Homo sapiens]; HeLa cell [Homo sapiens]; HT-29 cell [Homo sapiens]; IMR-90 cell [Homo sapiens]; MEF cell [Mus musculus]; RKO cell [Homo sapiens]; SW-620 cell [Homo sapiens]; TIG3 cell [Homo sapiens]; WI-38 cell [Homo sapiens]
Post-translational modification: phosphoprotein (Pak1-mediated phosphorylation of phosphoglycerate mutase predisposes the enzyme to ubiquitin-mediated degradation) [Homo sapiens, Mus musculus]
Subunits: x * 30000, SDS-PAGE [Homo sapiens, Mus musculus]
Names used: alpha-PGAM [Homo sapiens, Mus musculus]; PGAM2 [Homo sapiens, Mus musculus]

Wang, P.; Jiang, L.; Cao, Y.; Ye, D.; Zhou, L. The design and synthesis of n-xanthone benzenesulfonamides as novel phosphoglycerate mutase 1 (PGAM1) inhibitors (2018), Molecules, 23, E1396 .
Organisms: Homo sapiens
Protein: PGAM1 (P18669)
Natural substrates and products: 2-phospho-D-glycerate -> 3-phospho-D-glycerate
Inhibitors (-): 2,6-dichloro-N-(1,8-dihydroxy-9-oxo-9H-xanthen-3-yl)benzenesulfonamide; 3-chloro-N-(1,8-dihydroxy-9-oxo-9H-xanthen-3-yl)-2-fluorobenzenesulfonamide; 4-(tert-butyl)-N-(1,8-dihydroxy-9-oxo-9H-xanthen-3-yl)benzenesulfonamide; 4-chloro-N-(1,8-dihydroxy-9-oxo-9H-xanthen-3-yl)benzenesulfonamide; 4-cyclohexyl-N-(1,8-dihydroxy-9-oxo-9H-xanthen-3-yl)benzenesulfonamide; 6-([1,1'-biphenyl]-4-sulfonamido)-8-hydroxy-9-oxo-9H-xanthen-2-yl acetate; epigallocatechin gallate; gemcitabine; MJE3; N-(1,7-dihydroxy-9-oxo-9H-xanthen-3-yl)-[1,1'-biphenyl]-4-sulfonamide; N-(1,8-dihydroxy-9-oxo-9H-xanthen-3-yl)-1-phenylmethanesulfonamide; N-(1,8-dihydroxy-9-oxo-9H-xanthen-3-yl)-2-fluorobenzenesulfonamide; N-(1,8-dihydroxy-9-oxo-9H-xanthen-3-yl)-3,5-difluorobenzenesulfonamide; N-(1,8-dihydroxy-9-oxo-9H-xanthen-3-yl)-4-fluorobenzenesulfonamide; N-(1,8-dihydroxy-9-oxo-9H-xanthen-3-yl)-4-iodobenzenesulfonamide; N-(1,8-dihydroxy-9-oxo-9H-xanthen-3-yl)-4-methylbenzenesulfonamide; N-(1,8-dihydroxy-9-oxo-9H-xanthen-3-yl)-[1,1'-biphenyl]-4-sulfonamide; N-(1,8-dihydroxy-9-oxo-9H-xanthen-3-yl)benzenesulfonamide; N-(1,8-dihydroxy-9-oxo-9H-xanthen-3-yl)naphthalene-1-sulfonamide; N-(1-hydroxy-5-methoxy-9-oxo-9H-xanthen-3-yl)-[1,1'-biphenyl]-4-sulfonamide; N-(1-hydroxy-5-methyl-9-oxo-9H-xanthen-3-yl)-[1,1'-biphenyl]-4-sulfonamide; N-(1-hydroxy-7-methoxy-9-oxo-9H-xanthen-3-yl)-[1,1'-biphenyl]-4-sulfonamide; N-(1-hydroxy-7-methyl-9-oxo-9H-xanthen-3-yl)-[1,1'-biphenyl]-4-sulfonamide; N-(1-hydroxy-7-nitro-9-oxo-9H-xanthen-3-yl)-[1,1'-biphenyl]-4-sulfonamide; N-(1-hydroxy-9-oxo-9H-xanthen-3-yl)-[1,1'-biphenyl]-4-sulfonamide; N-(7-chloro-1-hydroxy-9-oxo-9H-xanthen-3-yl)-[1,1'-biphenyl]-4-sulfonamide; N-(7-fluoro-1-hydroxy-9-oxo-9H-xanthen-3-yl)-[1,1'-biphenyl]-4-sulfonamide; PGMI-004A
IC50: 0.000193 mM for gemcitabine (at pH 8.0 and 25°C); 0.00049 mM for epigallocatechin gallate (at pH 8.0 and 25°C); 0.0021 mM for N-(1-hydroxy-7-nitro-9-oxo-9H-xanthen-3-yl)-[1,1'-biphenyl]-4-sulfonamide (at pH 8.0 and 25°C); 0.0027 mM for 6-([1,1'-biphenyl]-4-sulfonamido)-8-hydroxy-9-oxo-9H-xanthen-2-yl acetate (at pH 8.0 and 25°C); 0.0035 mM for N-(7-chloro-1-hydroxy-9-oxo-9H-xanthen-3-yl)-[1,1'-biphenyl]-4-sulfonamide (at pH 8.0 and 25°C); 0.0046 mM for N-(1-hydroxy-7-methoxy-9-oxo-9H-xanthen-3-yl)-[1,1'-biphenyl]-4-sulfonamide (at pH 8.0 and 25°C); 0.0055 mM for N-(1,8-dihydroxy-9-oxo-9H-xanthen-3-yl)-[1,1'-biphenyl]-4-sulfonamide (at pH 8.0 and 25°C); 0.0059 mM for 4-cyclohexyl-N-(1,8-dihydroxy-9-oxo-9H-xanthen-3-yl)benzenesulfonamide (at pH 8.0 and 25°C); 0.006 mM for N-(1,8-dihydroxy-9-oxo-9H-xanthen-3-yl)naphthalene-1-sulfonamide (at pH 8.0 and 25°C); 0.0064 mM for 3-chloro-N-(1,8-dihydroxy-9-oxo-9H-xanthen-3-yl)-2-fluorobenzenesulfonamide (at pH 8.0 and 25°C); 0.0064 mM for N-(1,7-dihydroxy-9-oxo-9H-xanthen-3-yl)-[1,1'-biphenyl]-4-sulfonamide (at pH 8.0 and 25°C); 0.0065 mM for N-(1-hydroxy-5-methoxy-9-oxo-9H-xanthen-3-yl)-[1,1'-biphenyl]-4-sulfonamide (at pH 8.0 and 25°C); 0.008 mM for N-(1-hydroxy-7-methyl-9-oxo-9H-xanthen-3-yl)-[1,1'-biphenyl]-4-sulfonamide (at pH 8.0 and 25°C); 0.0084 mM for 4-(tert-butyl)-N-(1,8-dihydroxy-9-oxo-9H-xanthen-3-yl)benzenesulfonamide (at pH 8.0 and 25°C); 0.0086 mM for N-(1-hydroxy-5-methyl-9-oxo-9H-xanthen-3-yl)-[1,1'-biphenyl]-4-sulfonamide (at pH 8.0 and 25°C); 0.0101 mM for N-(1,8-dihydroxy-9-oxo-9H-xanthen-3-yl)-4-iodobenzenesulfonamide (at pH 8.0 and 25°C); 0.0102 mM for 2,6-dichloro-N-(1,8-dihydroxy-9-oxo-9H-xanthen-3-yl)benzenesulfonamide (at pH 8.0 and 25°C); 0.0131 mM for PGMI-004A (at pH 8.0 and 25°C); 0.0132 mM for N-(1,8-dihydroxy-9-oxo-9H-xanthen-3-yl)-3,5-difluorobenzenesulfonamide (at pH 8.0 and 25°C); 0.0137 mM for N-(7-fluoro-1-hydroxy-9-oxo-9H-xanthen-3-yl)-[1,1'-biphenyl]-4-sulfonamide (at pH 8.0 and 25°C); 0.0143 mM for N-(1-hydroxy-9-oxo-9H-xanthen-3-yl)-[1,1'-biphenyl]-4-sulfonamide (at pH 8.0 and 25°C); 0.02 mM for N-(1,8-dihydroxy-9-oxo-9H-xanthen-3-yl)-4-methylbenzenesulfonamide (at pH 8.0 and 25°C); 0.02 mM for 4-chloro-N-(1,8-dihydroxy-9-oxo-9H-xanthen-3-yl)benzenesulfonamide (IC50 value above 0.02 mM, at pH 8.0 and 25°C); 0.02 mM for N-(1,8-dihydroxy-9-oxo-9H-xanthen-3-yl)-1-phenylmethanesulfonamide (IC50 value above 0.02 mM, at pH 8.0 and 25°C); 0.02 mM for N-(1,8-dihydroxy-9-oxo-9H-xanthen-3-yl)-2-fluorobenzenesulfonamide (IC50 value above 0.02 mM, at pH 8.0 and 25°C); 0.02 mM for N-(1,8-dihydroxy-9-oxo-9H-xanthen-3-yl)-4-fluorobenzenesulfonamide (IC50 value above 0.02 mM, at pH 8.0 and 25°C); 0.02 mM for N-(1,8-dihydroxy-9-oxo-9H-xanthen-3-yl)benzenesulfonamide (IC50 value above 0.02 mM, at pH 8.0 and 25°C); 0.033 mM for MJE3 (at pH 8.0 and 25°C)
Names used: PGAM1; phosphoglycerate mutase 1